Relations of Homo sapiens KLHL32 in Comparative Toxicogenomics Database, through Pathway Commons
Gene-to-gene relations here were derived automatically, often by joining two papers through a shared chemical. They need not mean that one gene acts on the other.

KLHL32 has its state changed by ABCC1 [PMID 12018890, 23052202, 26598702]; AQP9 [PMID 15336539, 16968895, 19100828, 23563754, 25953102, 26598702]; CSF3 [PMID 22940758, 26598702]; CXCL8 [PMID 25435355, 28238931]; HSPA1A [PMID 25435355, 31730894]; SLC2A1 [PMID 17064664, 26598702].
KLHL32 is affected by Arsenic [PMID 21291286, 25304211]; Arsenic Trioxide [PMID 26598702]; N-Nitrosopyrrolidine [PMID 32234424]; O-methyleugenol [PMID 32234424]; S-(1,2-dichlorovinyl)-L-cysteine [PMID 35811015]; acrylamide [PMID 28959563, 32763439]; aflatoxin B1 [PMID 27153756]; benzo[a]pyrene [PMID 22228805, 25435355, 27901495, 32234424]; bisphenol A [PMID 31601247]; caffeine [PMID 35688186]; iron dichloride [PMID 35984750]; lead(0) [PMID 28903495]; triclosan [PMID 30510588].